# 4-(Dimethylamino)phenylazoxybenzene
KEGG compound C04291

Properties:
  Formula: C14H15N3O
  Exact mass: 241.1215
  Mol weight: 241.2884

Reactions:
  para-(Dimethylamino)azobenzene + NADP+ + H2O <=> 4-(Dimethylamino)phenylazoxybenzene + NADPH + H+ (R04303, EC 1.7.1.11)

Cross-references:
  PubChem: 6951
  ChEBI: 17467
  3DMET: B00698
  NIKKAJI: J103.021C
